Rice transcription factor OsMADS25 modulates root growth and confers salinity tolerance via the ABA–mediated regulatory pathway and ROS scavenging
Rice transcription factor OsMADS25 modulates root growth and confers salinity tolerance via the ABA–mediated regulatory pathway and ROS scavenging. Ning Xu, et al. PLoS Genet. 2018 Oct;14(10):e1007662. PMC6197697, F9

Salinity stress produces ROS as well as induces OsMADS25 expression. OsMADS25 directly activates the transcription of OsGST4 and ABA–dependent OsP5CR to increase antioxidant responses and proline accumulation to fulfill ROS-scavenging, in combination with ABA–dependent abiotic stress–responsive regulatory pathway; besides, OsMADS25 might regulate the root growth via auxin signaling, which also enhances ABA signaling in oxidative stress, thereby accounting for the positive role of OsMADS25 in the growth and salinity tolerance in rice.

Possible Homo sapiens genes, matched automatically to the figure's text: GSTA5, GSTA1, GSTA2, GSTO1, GSTP1, GSTA3, GSTO2, GSTT2B, GSTT2, GSTK1, GSTM1, GSTM2, GSTZ1, GSTA4, GSTM4, GSTM5, GSTM3
